DNA-directed RNA polymerase I subunit RPA1 (POLR1A, UniProt O95602)

Organism: Homo sapiens
EC: 2.7.7.6

Function:
DNA-dependent RNA polymerase catalyzes the transcription of DNA into RNA using the four ribonucleoside triphosphates as substrates. Largest and catalytic core component of RNA polymerase I which synthesizes ribosomal RNA precursors. Forms the polymerase active center together with the second largest subunit. A single stranded DNA template strand of the promoter is positioned within the central active site cleft of Pol I. A bridging helix emanates from RPA1 and crosses the cleft near the catalytic site and is thought to promote translocation of Pol I by acting as a ratchet that moves the RNA-DNA hybrid through the active site by switching from straight to bent conformations at each step of nucleotide addition (By similarity).